8-Amino-7-oxononanoate
KEGG compound C01092
Also called: 8-Amino-7-oxononanoic acid; 7-Keto-8-aminopelargonic acid; KAPA

## Properties
Formula: C9H17NO3
Exact mass: 187.1208
Mol weight: 187.24

## Reactions
Pimeloyl-CoA + L-Alanine <=> 8-Amino-7-oxononanoate + CoA + CO2 (R03210, EC 2.3.1.47)
S-Adenosyl-L-methionine + 8-Amino-7-oxononanoate <=> S-Adenosyl-4-methylthio-2-oxobutanoate + 7,8-Diaminononanoate (R03231, EC 2.6.1.62)
Pimeloyl-[acyl-carrier protein] + L-Alanine <=> 8-Amino-7-oxononanoate + Acyl-carrier protein + CO2 (R10124, EC 2.3.1.47)
L-Lysine + 8-Amino-7-oxononanoate <=> L-2-Aminoadipate 6-semialdehyde + 7,8-Diaminononanoate (R10699, EC 2.6.1.105)
8-Amino-7-oxononanoate + Protein lysine + CO2 <=> 8-Amino-7-(carboxyamino)nonanoate + [Protein]-(S)-2-amino-6-oxohexanoate (R12935, EC 2.6.1.121)
Spermidine + 8-Amino-7-oxononanoate <=> N-(3-Aminopropyl)-4-aminobutanal + 7,8-Diaminononanoate (R13517, EC 2.6.1.127)

## Pathways
Biotin metabolism (map00780)
Metabolic pathways (map01100)
Biosynthesis of cofactors (map01240)

## Modules
Biotin biosynthesis, pimeloyl-ACP/CoA => biotin (M00123)
Biotin biosynthesis, BioI pathway, long-chain-acyl-ACP => pimeloyl-ACP => biotin (M00573)
Biotin biosynthesis, BioW pathway, pimelate => pimeloyl-CoA => biotin (M00577)
Biotin biosynthesis, BioU pathway, pimeloyl-ACP/CoA => biotin (M00950)

## Classification
Lipids > FA  Fatty acyls > FA01 Fatty Acids and Conjugates > FA0106 Oxo fatty acids

## Cross-references
PubChem: 4327
ChEBI: 12266 15830
LIPIDMAPS: LMFA01060168
J-GLOBAL: J511.019J
